SSX2IP: innate immunity interactions
Curated in InnateDB. Organism: Homo sapiens.

- BYSL interacts with SSX2IP (physical association). two hybrid, PMID 25416956
- EGR1 interacts with SSX2IP (physical association; SSX2IP dna). chromatin immunoprecipitation array, monocyte, peripheral blood, PMID 19374776
- SSX2IP interacts with ELAVL1 (physical association). anti bait coimmunoprecipitation, epithelial cell, cervical cancer cell line, PMID 19322201
- XIAP interacts with SSX2IP (physical association). two hybrid, PMID 25416956
- ZRSR2 interacts with SSX2IP (physical association). anti tag coimmunoprecipitation, epithelial cell, embryonic kidney cell line, PMID 26186194